LPS lipid A biosynthesis in Prochlorococcus marinus (strain MIT 9515)

Class: Bacterial outer membrane biogenesis

Member: Bifunctional protein GlmU, gene glmU (P9515_06761), UniProt A2BVS4, EC 2.7.7.23, 2.3.1.157
  alpha-D-glucosamine 1-phosphate + acetyl-CoA = N-acetyl-alpha-D-glucosamine 1-phosphate + CoA + H(+) [RHEA:13725]
  N-acetyl-alpha-D-glucosamine 1-phosphate + UTP + H(+) = UDP-N-acetyl-alpha-D-glucosamine + diphosphate [RHEA:13509]
  Cofactors: Mg(2+)
  Location: Cytoplasm
  Function: Catalyzes the last two sequential reactions in the de novo biosynthetic pathway for UDP-N-acetylglucosamine (UDP-GlcNAc). The C-terminal domain catalyzes the transfer of acetyl group from acetyl coenzyme A to glucosamine-1-phosphate (GlcN-1-P) to produce N-acetylglucosamine-1-phosphate (GlcNAc-1-P), which is converted into UDP-GlcNAc by the transfer of uridine 5-monophosphate (from uridine 5-triphosphate), a reaction catalyzed by the N-terminal domain.
  Evidence for the pathway: by sequence model
Member: UDP-3-O-acylglucosamine N-acyltransferase, gene lpxD (P9515_07941), UniProt A2BW42, EC 2.3.1.191
  a UDP-3-O-[(3R)-3-hydroxyacyl]-alpha-D-glucosamine + a (3R)-hydroxyacyl-[ACP] = a UDP-2-N,3-O-bis[(3R)-3-hydroxyacyl]-alpha-D-glucosamine + holo-[ACP] + H(+) [RHEA:53836]
  Evidence for the pathway: by sequence model
